Integration of ITAM and cytokine Jak–STAT signaling
Cross-regulation of signaling by ITAM-associated receptors. Lionel B Ivashkiv. Nat Immunol. ;10(4):340-347. PMC2753670, F3

Integration of ITAM and cytokine Jak–STAT signaling. Low-avidity ligation of ITAM-associated receptors leads to tonic calcium signaling that maintains basal activity of a CaMK–Pyk2 pathway that amplifies Jak activity and enhances downstream activation of STAT1. Cytokine receptors and Jaks also activate Pyk2, and Pyk2 can thus relay signals between ITAM-associated receptors and cytokine receptors bidirectionally. ITAM-containing DAP12 also modulates cell responses to IL-4. Cytokines such as IFN-γ, IFN-α, IL-4, IL-10 and IL-27 regulate expression of ITAM-associated receptors and STAT1, and thus cytokine and ITAM-associated receptor signaling pathways are tightly integrated. Adapted from Nat. Immunol. 9, 186–193 (2008).

Automatic matches of the figure's words to Homo sapiens gene names (unchecked): TYK2, SYK, JAK1, STAT1, IL4R
Automatic matches of the figure's words to Mus musculus gene names (unchecked): Fcr, Tyk2, Syk, Jak1, Stat1, Ifna
